Flavonoid Synthesis and Metabolism During the Fruit Development in Hickory (Carya cathayensis)
Flavonoid Synthesis and Metabolism During the Fruit Development in Hickory (Carya cathayensis). Jia-Hui Chen, et al. Front Plant Sci. 2022;13:896421. PMC9125235, F6

Schematic diagram of main branches of flavonoid biosynthesis in hickory fruit development and expression levels of different enzymes involved in the flavonoid biosynthesis pathway. Note: The FPKM of the above-mentioned differential genes was normalized by Log2, and the average value of 19 genes encoding UGT enzyme was taken. The eight squares of each enzyme were corresponding to exocarp and embryo of hickory fruit at four developmental stages, respectively, 85d, 100d, 109d, and 127d after pollination from top to bottom, with exocarp on the left and embryo on the right.
